Caption: Signal transduction pathway of SLs and protein interaction. (A) Degradation of D14 into ABC-FTL and HMB. The figure also shows the open (inactive) and closed (active) conformation of D14 with the “D” ring. (B) Interaction of D14 (DWARF 14) with F-box protein D3 and a repressor D53 mediating the signaling pathway. In the absence of SLs, D53 arrests SLs transduction, however, SLs repressor is degraded through controlled ubiquitination followed by SLs release and successful transduction. SLs (Strigolactones); D14 (DWARF 14); ABC-FTL (ABC formlytricyclic lactone); HMB (Hydroxymethylbutenolide); D3 (DWARF 3); D53 (DWARF 53).
Paper: Strigolactone: An Emerging Growth Regulator for Developing Resilience in Plants. Ameena Fatima Alvi, et al. Plants (Basel). 2022 Oct;11(19):2604. PMC9571818, F3
Pathway figure: Strigolactone: An Emerging Growth Regulator for Developing Resilience in Plants
